Pathway figure: A Functional Genomics Approach to Tanshinone Biosynthesis Provides Stereochemical Insights
Paper: A Functional Genomics Approach to Tanshinone Biosynthesis Provides Stereochemical Insights. Wei Gao, et al. Org Lett. 2009 Nov 19;11(22):5170-5173. PMC2776380, SF2

Caption: . Hypothetical Tanshinone Biosynthetic Pathway.
